CDK2 (cyclin dependent kinase 2)
Homo sapiens, Phospho.ELM

Substrates and sites (23):
- ATRIP (ATR interacting protein): S224 KLAAPSVSHVSPRKNPSVVIK; S239 PSVVIKPEACSPQFGKTSFPT; PMID 17638878
- BRCA1 (BRCA1 DNA repair associated): S1497 KNKEPGVERSSPSKCPSLDDR; PMID 10373534
- CCNE1 (cyclin E1): T395 RASPLPSGLLTPPQSGKKQSS; S399 LPSGLLTPPQSGKKQSSGPEM; PMID 14536078
- CDC6 (cell division cycle 6): S54 CSPRVKALPLSPRKRLGDDNL; S74 LCNTPHLPPCSPPKQGKKENG; S106 LVFDNQLTIKSPSKRELAKVH; PMID 9889196, 10339564
- CDK7 (cyclin dependent kinase 7): S164 ADFGLAKSFGSPNRAYTHQVV; T170 KSFGSPNRAYTHQVVTRWYRA; PMID 11113184
- CDKN1A (cyclin dependent kinase inhibitor 1A): S130 VPRSGEQAEGSPGGPGDSQGR; PMID 12730199, 15964852
- CDKN1B (cyclin dependent kinase inhibitor 1B): T187 GSPNAGSVEQTPKKPGLRRRQ; PMID 12700233
- COIL (coilin): S184 GDDNEEAKRKSPKKKEKCEYK; PMID 11102515
- FOXM1 (forkhead box M1): T596 PIKETLPISSTPSKSVLPRTP; PMID 15024056
- HIRA (histone cell cycle regulator): T555 PAALSPSVLTTPSKIEPMKAF; PMID 11238922
- ID2 (inhibitor of DNA binding 2): S5 MKAFSPVRSVRKNSL; PMID 9029153
- ID3 (inhibitor of DNA binding 3): S5 MKALSPVRGCYEAVC; PMID 9372912
- MCM4 (minichromosome maintenance complex component 4): S32 QTPRSEDARSSPSQRRRGEDS; S54 STGELQPMPTSPGVDLQSPAA; T110 EGTPRSGVRGTPVRQRPDLGS; PMID 12714602
- MYBL2 (MYB proto-oncogene like 2): T444 DSCNSLTPKSTPVKTLPFSPS; T487 PVCSQKVVVTTPLHRDKTPLH; T494 VVTTPLHRDKTPLHQKHAAFV; S577 KQKRKPGLRRSPIKKVRKSLA; PMID 9840932
- PGR (progesterone receptor): S162 PAAPATQRVLSPLMSRSGCKV; S190 AAHKVLPRGLSPARQLLLPAS; S213 PHWSGAPVKPSPQAAAVEVEE; S400 EEEGAEASARSPRSYLVAGAN; S676 SQALSQRFTFSPGQDIQLIPP; PMID 11110801, 9171245
- RBL2 (RB transcriptional corepressor like 2): S413 LTGVRYIKENSPCVTPVSTAT; T417 RYIKENSPCVTPVSTATHSLS; S639 ERADEICIAGSPLTPRRVTEV; T642 DEICIAGSPLTPRRVTEVRAD; S662 DTGGLGRSITSPTTLYDRYSS; S688 TRRRLFVENDSPSDGGTPGRM; T694 VENDSPSDGGTPGRMPPQPLV; S952 GSSDSRSHQNSPTELNKDRTS; S1044 LSPYPFVRTGSPRRIQLSQNH; S1068 ISPHKNETMLSPREKIFYYFS; S1080 REKIFYYFSNSPSKRLREINS; T1097 EINSMIRTGETPTKKRGILLE; S1112 RGILLEDGSESPAKRICPENH; PMID 11157749
- SF3B1 (splicing factor 3b subunit 1): T244 ETPGRAKGSETPGATPGSKIW; T248 RAKGSETPGATPGSKIWDPTP; T313 TPGHGSGWAETPRTDRGGDSI; PMID 12105215
- SMAD3 (SMAD family member 3): T8 MSSILPFTPPIVKRLLGW; T179 GIEPQSNIPETPPPGYLSEDG; S213 GSPNLSPNPMSPAHNNLDLQP; PMID 15520018, 15241418
- TK1 (thymidine kinase 1): S13 CINLPTVLPGSPSKTRGQIQV; PMID 9575153
- TP73 (tumor protein p73): T86 SSRAASASPYTPEHAASVPTH; PMID 12676926
- TTK (TTK protein kinase): T468 TLDDYMSCFRTPVVKNDFPPA; PMID 17804818
- UBE2A (ubiquitin conjugating enzyme E2 A): S120 QSLLDEPNPNSPANSQAAQLY; PMID 11953320
- UBTF (upstream binding transcription factor): S389 MLNINKKQATSPASKKPAQEG; PMID 11698641
